Reaction: nitrite (MNXM107) + FMN (MNXM1364147) + acetaldehyde (MNXM75) + H2O (WATER) = FMNH2 (MNXM1107623) + nitroethane (MNXM1364198) + H(+) (MNXM1) + O2 (MNXM735438)
Mass and charge balanced.
Compounds:
- nitrite (MNXM107; chebi:16301), NO2, charge -1, SMILES O=N[O-]
- FMN (MNXM1364147; chebi:17621), C17H21N4O9P, charge 0, SMILES CC1=C(C)C=C2C(=C1)N=C1C(=O)NC(=O)N=C1N2C[C@H](O)[C@H](O)[C@H](O)COP(=O)(O)O
- acetaldehyde (MNXM75; chebi:15343), C2H4O, charge 0, SMILES CC=O
- H2O (WATER; mnx:WATER), H2O, charge 0, SMILES [H]O[H]
- FMNH2 (MNXM1107623; chebi:57618), C17H21N4O9P, charge -2, SMILES CC1=C(C)C=C2C(=C1)NC1=C(NC(=O)NC1=O)N2C[C@H](O)[C@H](O)[C@H](O)COP(=O)([O-])[O-]
- nitroethane (MNXM1364198; chebi:16268), C2H5NO2, charge 0, SMILES CC[N+](=O)[O-]
- H(+) (MNXM1; mnx:PROTON), H, charge 1, SMILES [H+]
- O2 (MNXM735438; chebi:15379), O2, charge 0, SMILES O=O

The same reaction in each source database:
- ModelSEED: O2 + H+ + FMNH2 + Ethylnitronate = H2O + FMN + Acetaldehyde + Nitrite

Names: ethylnitronate:oxygen 2-oxidoreductase (nitrite-forming); R00025; nitronate monooxygenase
EC numbers: 1.13.12.16 (nitronate monooxygenase)
Source identifiers: ModelSEED rxn14250
MetaNetX MNXR191420
